# 1-Hexadecanol
KEGG compound C00823
Also called: Hexadecanol; Cetyl alcohol; Palmityl alcohol; 16-Hexadecanol

## Properties
  Formula: C16H34O
  Exact mass: 242.2610
  Mol weight: 242.44

## Reactions
  1-Hexadecanol + NAD+ <=> Hexadecanal + NADH + H+ (R02462, EC 1.1.1.164, 1.1.1.192)

## Pathways
  Fatty acid degradation (map00071)

## Classification
  Lipids > FA  Fatty acyls > FA05 Fatty alcohols

## Comment
  Same as: D00099

## Cross-references
  CAS: 36653-82-4
  PubChem: 4081
  ChEBI: 16125
  LIPIDMAPS: LMFA05000061
  PDB-CCD: PL3[PDBj]
  J-GLOBAL: J3.499A
